MDM38 (SGD:S000005387)
GO-CAM causal activity model. Organism: Saccharomyces cerevisiae S288C.

Annotated activities:
- MDM38 has mitochondrial ribosome binding [direct assay: PMID 20427570]
- MDM38 acts in intracellular potassium ion homeostasis [mutant phenotype: PMID 15138253]
- MDM38 acts in positive regulation of mitochondrial translation [genetic interaction: PMID 20427570]
- MDM38 acts in potassium ion transport [mutant phenotype: PMID 15904662]
- MDM38 acts in proton transmembrane transport [genetic interaction: PMID 20197279]
- MDM38 acts in protein insertion into mitochondrial inner membrane from matrix [mutant phenotype: PMID 16476776]
Other statements:
- MDM38 (located in mitochondrial inner membrane) [direct assay: PMID 15138253]
- MDM38 (located in mitochondrion) [high throughput direct assay: PMID 16823961]